adarb1a (ZFIN:ZDB-GENE-000627-2)
Organism: Danio rerio
Type: Gene Ontology causal activity model

Annotated activities:
- adarb1a acts causally upstream of or within neural crest cell development [PMID 24818983]
- adarb1a acts causally upstream of or within nervous system development [PMID 24818983]
- adarb1a acts causally upstream of or within anterior lateral line development [PMID 24818983]
- adarb1a acts causally upstream of or within posterior lateral line development [PMID 24818983]
- adarb1a acts causally upstream of or within embryonic cranial skeleton morphogenesis [PMID 24818983]